NCK-associated protein 1
KEGG ortholog K05750
Symbol: NCKAP1, NAP125

## Pathways
Cadherin signaling (map04519)
Regulation of actin cytoskeleton (map04810)
Pathogenic Escherichia coli infection (map05130)
Salmonella infection (map05132)

## Diseases
Disorders of adaptive immunity (H02526)

## Genes in model organisms
Homo sapiens (human): NCKAP1, NCKAP1L
Mus musculus (house mouse): Nckap1l, Nckap1
Drosophila melanogaster (fruit fly): Hem
Caenorhabditis elegans (nematode): gex-3
Arabidopsis thaliana (thale cress): GRL
Rattus norvegicus (rat): Nckap1l, Nckap1
Danio rerio (zebrafish): nckap1l, nckap1
Oryza sativa japonica (Japanese rice): NAP1

## References
Yamamoto A et al. Isolation of hNap1BP which interacts with human Nap1 (NCKAP1) whose expression is down-regulated in Alzheimer's disease. Gene 271:159-69 (2001) doi:10.1016/S0378-1119(01)00521-2
Steffen A et al. Sra-1 and Nap1 link Rac to actin assembly driving lamellipodia formation. EMBO J 23:749-59 (2004) doi:10.1038/sj.emboj.7600084
